Organism: Escherichia coli K-12 MG1655
Source: RegulonDB 14.5
Location: 2719223-2722613, forward strand
Promoter sequences: the transcription start is the capital letter

Genes in order:
1. tapT (b2583): tRNA 3-amino-3-carboxypropyltransferase
2. patZ (b2584): peptidyl-lysine N-acetyltransferase

Transcription units:
- tapT, patZ. Weak evidence.
- patZ, from promoter pkap (sigma70), start -22 from patZ, sequence aaaacgcaacatctgggtagcatcacagcagaacagttagaaagcgtttaaaatcattcgGtcacttctgcgggagaccgg; activated by CRP-cyclic-AMP. Strong evidence, PMID 19838305, 22059728, 31964733.

Operon: tapT-patZ
